# References for The Yeast Pheromone-induced Plasma Membrane Mating Cell Fusion Protein (PRM1) Family (TC 9.B.63)

Curto, M.&.#.1.9.3.;., M.R. Sharifmoghadam, E. Calpena, N. De León, M. Hoya, C. Doncel, J. Leatherwood, and M.H. Valdivieso. (2014). Membrane organization and cell fusion during mating in fission yeast requires multipass membrane protein Prm1. Genetics 196: 1059-1076.
Heiman, M.G., A. Engel, and P. Walter. (2007). The Golgi-resident protease Kex2 acts in conjunction with Prm1 to facilitate cell fusion during yeast mating. J. Cell Biol. 176: 209-222.
Olmo, V.N. and E. Grote. (2010). Prm1 targeting to contact sites enhances fusion during mating in Saccharomyces cerevisiae. Eukaryot. Cell. 9: 1538-1548.